Organism: Escherichia coli (strain K12)

Sub-pathway: protein N(6)-(lipoyl)lysine from lipoate
Step 1 of 2: Lipoate-protein ligase A, gene lplA (b4386), UniProt P32099, EC 6.3.1.20
  L-lysyl-[lipoyl-carrier protein] + (R)-lipoate + ATP = N(6)-[(R)-lipoyl]-L-lysyl-[lipoyl-carrier protein] + AMP + diphosphate + H(+) [RHEA:49288]
  Regulation: 6-seleno-octanoate, 8-thio-octanoate and 8-seleno-octanoate caused 100%, 50% and 63% inhibition respectively. Inhibited by Cu(2+).
  Location: Cytoplasm
  Function: Catalyzes both the ATP-dependent activation of exogenously supplied lipoate to lipoyl-AMP and the transfer of the activated lipoyl onto the lipoyl domains of lipoate-dependent enzymes. Is also able to catalyze very poorly the transfer of lipoyl and octanoyl moiety from their acyl carrier protein.
Step 2 of 2: Lipoate-protein ligase A, gene lplA (b4386), UniProt P32099, EC 6.3.1.20
  L-lysyl-[lipoyl-carrier protein] + (R)-lipoate + ATP = N(6)-[(R)-lipoyl]-L-lysyl-[lipoyl-carrier protein] + AMP + diphosphate + H(+) [RHEA:49288]
  Regulation: 6-seleno-octanoate, 8-thio-octanoate and 8-seleno-octanoate caused 100%, 50% and 63% inhibition respectively. Inhibited by Cu(2+).
  Location: Cytoplasm
  Function: Catalyzes both the ATP-dependent activation of exogenously supplied lipoate to lipoyl-AMP and the transfer of the activated lipoyl onto the lipoyl domains of lipoate-dependent enzymes. Is also able to catalyze very poorly the transfer of lipoyl and octanoyl moiety from their acyl carrier protein.

Pathway: protein lipoylation via exogenous pathway (protein modification) in Escherichia coli (strain K12).
